Rag1 (MGI:MGI:97848)
Organism: Mus musculus
Type: Gene Ontology causal activity model

Annotated activities:
- Rag1 acts causally upstream of or within B cell differentiation [direct assay: PMID 11976687]
- Rag1 acts causally upstream of or within DNA recombination [author statement supported by traceable reference: PMID 12606021]
- Rag1 acts causally upstream of or within regulation of T cell differentiation [genetic interaction: PMID 18684012]
- Rag1 acts causally upstream of or within V(D)J recombination (occurs in fibroblast) [genetic interaction: PMID 2360047]
- Rag1 acts causally upstream of or within obsolete negative regulation of cysteine-type endopeptidase activity [mutant phenotype: PMID 15728238]
- Rag1 acts causally upstream of or within thymus development [genetic interaction: PMID 18684012]
- Rag1 acts causally upstream of or within adaptive immune response [mutant phenotype: PMID 22801499]
- Rag1 acts causally upstream of or within T cell differentiation in thymus (occurs in thymus) [mutant phenotype: PMID 9215624]
- Rag1 acts causally upstream of or within T cell homeostasis [genetic interaction: PMID 18684012]
- Rag1 acts causally upstream of or within negative regulation of T cell apoptotic process [genetic interaction: PMID 18684012]
- Rag1 acts causally upstream of or within negative regulation of thymocyte apoptotic process [mutant phenotype: PMID 15728238]
- Rag1 has protein binding; input Kpna2 [physical interaction: PMID 19324890]
- Rag1 has protein binding; input Gmeb1 [physical interaction: PMID 19324890]
- Rag1 has protein binding; input Sf3a2 [physical interaction: PMID 19324890]
- Rag1 has ubiquitin protein ligase activity [direct assay: PMID 14671314]